Organism: Homo sapiens

Steps:

Step 1. Phosphorylation
Equation: dIDP + ATP <=> dITP + ADP
Compartment: cell
Catalyst: NME3 | NME4 | NME7 | NME5 | NME2 | NME1 | NME6
Where:
  dIDP = 2'-deoxyinosine-5'-diphosphate

Genes (7): NME1, NME2, NME3, NME4, NME5, NME6, NME7

Name of the pathway: ATP + dIDP = ADP + dITP ( Purine nucleotides and Nucleosides metabolism )
INOH (Pathway Commons 12) MI0030927